MNXR113707: reaction in the MetaNetX namespace

Reaction: 10,11-epoxy-3-geranylgeranylindole = emindole-SB
Mass and charge balanced.

The same reaction in each source database:
- KEGG R10352: 10,11-Epoxy-3-geranylgeranylindole <=> Emindole SB
- MetaCyc RXN-15497: 10,11-epoxy-3-geranylgeranylindole => emindole-SB
- ModelSEED rxn40175: 10,11-Epoxy-3-geranylgeranylindole = Emindole SB
